A 192621
Rattus norvegicus, Comparative Toxicogenomics Database, MeSH C120508

Interactions in context:
- A 192621 inhibits the reaction [EDN1 protein results in decreased secretion of TNF protein] (PMID 11994508)
- A 192621 inhibits the reaction [EDN3 protein results in decreased secretion of TNF protein] (PMID 11994508)
